Serine/threonine-protein kinase NLK (gene NLK, UniProt Q9UBE8, HMDBP01158, locus 17q11.2); also called Nemo-like kinase, Protein LAK1

Organism: Homo sapiens
EC: 2.7.11.24
Location: Nucleus; Cytoplasm
General function: Involved in MAP kinase activity
Specific function: Role in cell fate determination, required for differentiation of bone marrow stromal cells. Acts downstream of MAP3K7 and HIPK2 to negatively regulate the canonical Wnt/beta- catenin signaling pathway and the phosphorylation and destruction of the MYB transcription factor. May suppress a wide range of transcription factors by phosphorylation of the coactivator, CREBBP. Involved in TGFbeta-mediated mesoderm induction, acting downstream of MAP3K7/TAK1 to phosphorylate STAT3
Domains: Pkinase (PF00069)

Associated metabolites:
Magnesium

Gene Ontology:
Function: protein kinase activity; protein serine/threonine kinase activity; receptor signaling protein serine/threonine kinase activity; map kinase activity; kinase activity; nucleoside binding; transferase activity, transferring phosphorus-containing groups; purine nucleoside binding; transferase activity; adenyl nucleotide binding; catalytic activity; binding; adenyl ribonucleotide binding; atp binding
Process: metabolic process; protein amino acid phosphorylation; phosphorylation; phosphate metabolic process; phosphorus metabolic process; cellular metabolic process

References:
PMID 14702039, PMID 15489334, PMID 19690332, PMID 19369195, PMID 17344846, PMID 16714285, PMID 10863097, PMID 15004007, PMID 15082531